Organism: Azorhizobium caulinodans ORS 571
Source: RegPrecise 3
Regulator type: Transcription factor
Size: 1 genes in 1 operons
Method: comparative genomics reconstruction; positions are relative to the first gene's start codon

Regulated operons:
- pdxO. Site: GATTGGTC-(16)-TATTGGAT-(9)-GTCCAATC at -90 (score 9.6). Genes: pdxO (AZC_0404): Pyridoxamine 5'-phosphate oxidase-related, FMN-binding protein.

Regulon: PdxW regulon
Biological process: Pyridoxine/pyridoxal homeostasis
Effector: Pyridoxal-5-phosphate
Regulator family: GntR/MocR
Regulator locus tag: AZC_0405
Regulog: PdxW - Rhizobiales
